Lipids PhosphatidyletanolaminePhosphatidylserineMetabolism in Plasmodium falciparum (part 2 of 2)
Subsystem of Plata2010_P_falciparum_iTH366 (BioModels MODEL1007060000), a genome-scale metabolic model of Plasmodium falciparum. It holds 150 reactions and 33 genes.

- H2O_H2O + 1 2 ditetradecanoyl sn glycerol 3 phosphate -> 1 tetradecanoyl sn glycerol 3 phosphate + H_H + tetradecanoate n C140 in the cytosol. phospholipase_A2 (EC 3.1.1.4), encoded by PFB0410c.
- 1 tetradecanoyl sn glycerol 3 phosphate + H2O_H2O -> Glycerol 3 phosphate + H_H + tetradecanoate n C140 in the cytosol. lysophospholipase (EC 3.1.1.5), encoded by (PF07_0005) or (PF07_0040) or (PF10_0379) or (PF14_0017) or (PF14_0737) or (PF14_0738).
- 1 2 Diacyl sn glycerol ditetradec 7 enoyl n C141 + ATP_C10H12N5O13P3 -> ADP_C10H12N5O10P2 + H_H + 1 2 ditetradec 7 enoyl sn glycerol 3 phosphate in the cytosol. diacylglycerol_kinase (EC 2.7.1.107), encoded by (PF14_0681) or (PFI1485c).
- H2O_H2O + 1 2 ditetradec 7 enoyl sn glycerol 3 phosphate -> 1 tetradec 7 enoyl sn glycerol 3 phosphate + H_H + tetradecenoate n C141 in the cytosol. phospholipase_A2 (EC 3.1.1.4), encoded by PFB0410c.
- 1 tetradec 7 enoyl sn glycerol 3 phosphate + H2O_H2O -> Glycerol 3 phosphate + H_H + tetradecenoate n C141 in the cytosol. lysophospholipase (EC 3.1.1.5), encoded by (PF07_0005) or (PF07_0040) or (PF10_0379) or (PF14_0017) or (PF14_0737) or (PF14_0738).
- 1 2 Diacyl sn glycerol dihexadecanoyl n C160 + ATP_C10H12N5O13P3 -> ADP_C10H12N5O10P2 + H_H + 1 2 dihexadecanoyl sn glycerol 3 phosphate in the cytosol. diacylglycerol_kinase (EC 2.7.1.107), encoded by (PF14_0681) or (PFI1485c).
- H2O_H2O + 1 2 dihexadecanoyl sn glycerol 3 phosphate -> 1 hexadecanoyl sn glycerol 3 phosphate + H_H + Hexadecanoate n C160 in the cytosol. phospholipase_A2 (EC 3.1.1.4), encoded by PFB0410c.
- 1 hexadecanoyl sn glycerol 3 phosphate + H2O_H2O -> Glycerol 3 phosphate + H_H + Hexadecanoate n C160 in the cytosol. lysophospholipase (EC 3.1.1.5), encoded by (PF07_0005) or (PF07_0040) or (PF10_0379) or (PF14_0017) or (PF14_0737) or (PF14_0738).
- 1 2 Diacyl sn glycerol dihexadec 9 enoyl n C161 + ATP_C10H12N5O13P3 -> ADP_C10H12N5O10P2 + H_H + 1 2 dihexadec 9 enoyl sn glycerol 3 phosphate in the cytosol. diacylglycerol_kinase (EC 2.7.1.107), encoded by (PF14_0681) or (PFI1485c).
- H2O_H2O + 1 2 dihexadec 9 enoyl sn glycerol 3 phosphate -> 1 hexadec 9 enoyl sn glycerol 3 phosphate + H_H + Hexadecenoate n C161 in the cytosol. phospholipase_A2 (EC 3.1.1.4), encoded by PFB0410c.
- 1 hexadec 9 enoyl sn glycerol 3 phosphate + H2O_H2O -> Glycerol 3 phosphate + H_H + Hexadecenoate n C161 in the cytosol. lysophospholipase (EC 3.1.1.5), encoded by (PF07_0005) or (PF07_0040) or (PF10_0379) or (PF14_0017) or (PF14_0737) or (PF14_0738).
- 1 2 Diacyl sn glycerol dioctadecanoyl n C180 + ATP_C10H12N5O13P3 -> ADP_C10H12N5O10P2 + H_H + 1 2 dioctadecanoyl sn glycerol 3 phosphate in the cytosol. diacylglycerol_kinase (EC 2.7.1.107), encoded by (PF14_0681) or (PFI1485c).
- H2O_H2O + 1 2 dioctadecanoyl sn glycerol 3 phosphate -> 1 octadecanoyl sn glycerol 3 phosphate + H_H + octadecanoate n C180 in the cytosol. phospholipase_A2 (EC 3.1.1.4), encoded by PFB0410c.
- 1 octadecanoyl sn glycerol 3 phosphate + H2O_H2O -> Glycerol 3 phosphate + H_H + octadecanoate n C180 in the cytosol. lysophospholipase (EC 3.1.1.5), encoded by (PF07_0005) or (PF07_0040) or (PF10_0379) or (PF14_0017) or (PF14_0737) or (PF14_0738).
- 1 2 Diacyl sn glycerol dioctadec 11 enoyl n C181 + ATP_C10H12N5O13P3 -> ADP_C10H12N5O10P2 + H_H + 1 2 dioctadec 11 enoyl sn glycerol 3 phosphate in the cytosol. diacylglycerol_kinase (EC 2.7.1.107), encoded by (PF14_0681) or (PFI1485c).
- H2O_H2O + 1 2 dioctadec 11 enoyl sn glycerol 3 phosphate -> 1 octadec 11 enoyl sn glycerol 3 phosphate + H_H + octadecenoate n C181 in the cytosol. phospholipase_A2 (EC 3.1.1.4), encoded by PFB0410c.
- 1 octadec 11 enoyl sn glycerol 3 phosphate + H2O_H2O -> Glycerol 3 phosphate + H_H + octadecenoate n C181 in the cytosol. lysophospholipase (EC 3.1.1.5), encoded by (PF07_0005) or (PF07_0040) or (PF10_0379) or (PF14_0017) or (PF14_0737) or (PF14_0738).
- sn Glycero 3 phosphocholine + H2O_H2O -> Choline_C5H14NO + Glycerol 3 phosphate + H_H in the cytosol. glycerophosphodiester_phosphodiesterase (EC 3.1.4.46), encoded by PF14_0060.
- sn Glycero 3 phosphocholine + H2O_H2O -> Choline_C5H14NO + Glycerol 3 phosphate + H_H in the cytosol. glycerophosphodiester_phosphodiesterase (EC 3.1.4.46), encoded by PF14_0060.
- Glycerophosphoserine_C6H13NO8P + H2O_H2O -> Glycerol 3 phosphate + H_H + L Serine in the cytosol. glycerophosphodiester_phosphodiesterase (EC 3.1.4.46), encoded by PF14_0060.
- Glycerophosphoserine_C6H13NO8P + H2O_H2O -> Glycerol 3 phosphate + H_H + L Serine in the cytosol. glycerophosphodiester_phosphodiesterase (EC 3.1.4.46), encoded by PF14_0060.
- sn Glycero 3 phospho 1 inositol + H2O_H2O -> Glycerol 3 phosphate + H_H + myo Inositol in the cytosol. glycerophosphodiester_phosphodiesterase (EC 3.1.4.46), encoded by PF14_0060.
- sn Glycero 3 phospho 1 inositol + H2O_H2O -> Glycerol 3 phosphate + H_H + myo Inositol in the cytosol. glycerophosphodiester_phosphodiesterase (EC 3.1.4.46), encoded by PF14_0060.
- 2 dodecanoyl sn glycerol 3 phosphate + H2O_H2O -> Dodecanoate n C120 + Glycerol 3 phosphate + 2 H_H in the cytosol. lysophospholipase (EC 3.1.1.5), encoded by (PF07_0005) or (PF07_0040) or (PF10_0379) or (PF14_0017) or (PF14_0737) or (PF14_0738).
- 2 tetradecanoyl sn glycerol 3 phosphate + H2O_H2O -> Glycerol 3 phosphate + 2 H_H + tetradecanoate n C140 in the cytosol. lysophospholipase (EC 3.1.1.5), encoded by (PF07_0005) or (PF07_0040) or (PF10_0379) or (PF14_0017) or (PF14_0737) or (PF14_0738).
- 2 tetradec 7 enoyl sn glycerol 3 phosphate + H2O_H2O -> Glycerol 3 phosphate + 2 H_H + tetradecenoate n C141 in the cytosol. lysophospholipase (EC 3.1.1.5), encoded by (PF07_0005) or (PF07_0040) or (PF10_0379) or (PF14_0017) or (PF14_0737) or (PF14_0738).
- 2 hexadecanoyl sn glycerol 3 phosphate + H2O_H2O -> Glycerol 3 phosphate + 2 H_H + Hexadecanoate n C160 in the cytosol. lysophospholipase (EC 3.1.1.5), encoded by (PF07_0005) or (PF07_0040) or (PF10_0379) or (PF14_0017) or (PF14_0737) or (PF14_0738).
- 2 hexadec 9 enoyl sn glycerol 3 phosphate + H2O_H2O -> Glycerol 3 phosphate + 2 H_H + Hexadecenoate n C161 in the cytosol. lysophospholipase (EC 3.1.1.5), encoded by (PF07_0005) or (PF07_0040) or (PF10_0379) or (PF14_0017) or (PF14_0737) or (PF14_0738).
- 2 octadecanoyl sn glycerol 3 phosphate + H2O_H2O -> Glycerol 3 phosphate + 2 H_H + octadecanoate n C180 in the cytosol. lysophospholipase (EC 3.1.1.5), encoded by (PF07_0005) or (PF07_0040) or (PF10_0379) or (PF14_0017) or (PF14_0737) or (PF14_0738).
- 2 octadec 11 enoyl sn glycerol 3 phosphate + H2O_H2O -> Glycerol 3 phosphate + 2 H_H + octadecenoate n C181 in the cytosol. lysophospholipase (EC 3.1.1.5), encoded by (PF07_0005) or (PF07_0040) or (PF10_0379) or (PF14_0017) or (PF14_0737) or (PF14_0738).
- 2 Acyl sn glycero 3 phosphoethanolamine n C120 + H2O_H2O -> Dodecanoate n C120 + sn Glycero 3 phosphoethanolamine + H_H in the cytosol. lysophospholipase (EC 3.1.1.5), encoded by (PF07_0005) or (PF07_0040) or (PF10_0379) or (PF14_0017) or (PF14_0737) or (PF14_0738).
- 2 Acyl sn glycero 3 phosphoethanolamine n C140 + H2O_H2O -> sn Glycero 3 phosphoethanolamine + H_H + tetradecanoate n C140 in the cytosol. lysophospholipase (EC 3.1.1.5), encoded by (PF07_0005) or (PF07_0040) or (PF10_0379) or (PF14_0017) or (PF14_0737) or (PF14_0738).
- 2 Acyl sn glycero 3 phosphoethanolamine n C141 + H2O_H2O -> sn Glycero 3 phosphoethanolamine + H_H + tetradecenoate n C141 in the cytosol. lysophospholipase (EC 3.1.1.5), encoded by (PF07_0005) or (PF07_0040) or (PF10_0379) or (PF14_0017) or (PF14_0737) or (PF14_0738).
- 2 Acyl sn glycero 3 phosphoethanolamine n C160 + H2O_H2O -> sn Glycero 3 phosphoethanolamine + H_H + Hexadecanoate n C160 in the cytosol. lysophospholipase (EC 3.1.1.5), encoded by (PF07_0005) or (PF07_0040) or (PF10_0379) or (PF14_0017) or (PF14_0737) or (PF14_0738).
- 2 Acyl sn glycero 3 phosphoethanolamine n C161 + H2O_H2O -> sn Glycero 3 phosphoethanolamine + H_H + Hexadecenoate n C161 in the cytosol. lysophospholipase (EC 3.1.1.5), encoded by (PF07_0005) or (PF07_0040) or (PF10_0379) or (PF14_0017) or (PF14_0737) or (PF14_0738).
- 2 Acyl sn glycero 3 phosphoethanolamine n C180 + H2O_H2O -> sn Glycero 3 phosphoethanolamine + H_H + octadecanoate n C180 in the cytosol. lysophospholipase (EC 3.1.1.5), encoded by (PF07_0005) or (PF07_0040) or (PF10_0379) or (PF14_0017) or (PF14_0737) or (PF14_0738).
- 2 Acyl sn glycero 3 phosphoethanolamine n C181 + H2O_H2O -> sn Glycero 3 phosphoethanolamine + H_H + octadecenoate n C181 in the cytosol. lysophospholipase (EC 3.1.1.5), encoded by (PF07_0005) or (PF07_0040) or (PF10_0379) or (PF14_0017) or (PF14_0737) or (PF14_0738).
- 2 Acyl sn glycero 3 phosphoglycerol n C120 + H2O_H2O -> Dodecanoate n C120 + Glycerophosphoglycerol_C6H14O8P + H_H in the cytosol. lysophospholipase (EC 3.1.1.5), encoded by (PF07_0005) or (PF07_0040) or (PF10_0379) or (PF14_0017) or (PF14_0737) or (PF14_0738).
- Glycerophosphoglycerol_C6H14O8P + H2O_H2O -> Glycerol_C3H8O3 + Glycerol 3 phosphate + H_H in the cytosol. glycerophosphodiester_phosphodiesterase (EC 3.1.4.46), encoded by PF14_0060.
- Glycerophosphoglycerol_C6H14O8P + H2O_H2O -> Glycerol_C3H8O3 + Glycerol 3 phosphate + H_H in the cytosol. glycerophosphodiester_phosphodiesterase (EC 3.1.4.46), encoded by PF14_0060.
- 2 Acyl sn glycero 3 phosphoglycerol n C140 + H2O_H2O -> Glycerophosphoglycerol_C6H14O8P + H_H + tetradecanoate n C140 in the cytosol. lysophospholipase (EC 3.1.1.5), encoded by (PF07_0005) or (PF07_0040) or (PF10_0379) or (PF14_0017) or (PF14_0737) or (PF14_0738).
- 2 Acyl sn glycero 3 phosphoglycerol n C141 + H2O_H2O -> Glycerophosphoglycerol_C6H14O8P + H_H + tetradecenoate n C141 in the cytosol. lysophospholipase (EC 3.1.1.5), encoded by (PF07_0005) or (PF07_0040) or (PF10_0379) or (PF14_0017) or (PF14_0737) or (PF14_0738).
- 2 Acyl sn glycero 3 phosphoglycerol n C160 + H2O_H2O -> Glycerophosphoglycerol_C6H14O8P + H_H + Hexadecanoate n C160 in the cytosol. lysophospholipase (EC 3.1.1.5), encoded by (PF07_0005) or (PF07_0040) or (PF10_0379) or (PF14_0017) or (PF14_0737) or (PF14_0738).
- 2 Acyl sn glycero 3 phosphoglycerol n C161 + H2O_H2O -> Glycerophosphoglycerol_C6H14O8P + H_H + Hexadecenoate n C161 in the cytosol. lysophospholipase (EC 3.1.1.5), encoded by (PF07_0005) or (PF07_0040) or (PF10_0379) or (PF14_0017) or (PF14_0737) or (PF14_0738).
- 2 Acyl sn glycero 3 phosphoglycerol n C180 + H2O_H2O -> Glycerophosphoglycerol_C6H14O8P + H_H + octadecanoate n C180 in the cytosol. lysophospholipase (EC 3.1.1.5), encoded by (PF07_0005) or (PF07_0040) or (PF10_0379) or (PF14_0017) or (PF14_0737) or (PF14_0738).
- 2 Acyl sn glycero 3 phosphoglycerol n C181 + H2O_H2O -> Glycerophosphoglycerol_C6H14O8P + H_H + octadecenoate n C181 in the cytosol. lysophospholipase (EC 3.1.1.5), encoded by (PF07_0005) or (PF07_0040) or (PF10_0379) or (PF14_0017) or (PF14_0737) or (PF14_0738).
- H2O_H2O + phosphatidylinositol -> diacylglycerol + H_H + 1D myo Inositol 1 phosphate in the cytosol. phospholipase_C (EC 3.1.4.3), encoded by PF10_0132.
- LipidCoa + diacylglycerol -> Coenzyme A + triacylglycerol in the cytosol. DGAT, no gene assigned.
- H2O_H2O + Phosphatidylglycerol didodecanoyl n C120 -> 1 Acyl sn glycero 3 phosphoglycerol n C120 + Dodecanoate n C120 + H_H in the cytosol. phospholipase_A2 (EC 3.1.1.4), encoded by PFB0410c.
- 1 Acyl sn glycero 3 phosphoglycerol n C120 + H2O_H2O -> Dodecanoate n C120 + Glycerophosphoglycerol_C6H14O8P + H_H in the cytosol. lysophospholipase (EC 3.1.1.5), encoded by (PF07_0005) or (PF07_0040) or (PF10_0379) or (PF14_0017) or (PF14_0737) or (PF14_0738).
- H2O_H2O + Phosphatidylglycerol ditetradecanoyl n C140 -> 1 Acyl sn glycero 3 phosphoglycerol n C140 + H_H + tetradecanoate n C140 in the cytosol. phospholipase_A2 (EC 3.1.1.4), encoded by PFB0410c.
- 1 Acyl sn glycero 3 phosphoglycerol n C140 + H2O_H2O -> Glycerophosphoglycerol_C6H14O8P + H_H + tetradecanoate n C140 in the cytosol. lysophospholipase (EC 3.1.1.5), encoded by (PF07_0005) or (PF07_0040) or (PF10_0379) or (PF14_0017) or (PF14_0737) or (PF14_0738).
- H2O_H2O + Phosphatidylglycerol ditetradec 7 enoyl n C141 -> 1 Acyl sn glycero 3 phosphoglycerol n C141 + H_H + tetradecenoate n C141 in the cytosol. phospholipase_A2 (EC 3.1.1.4), encoded by PFB0410c.
- 1 Acyl sn glycero 3 phosphoglycerol n C141 + H2O_H2O -> Glycerophosphoglycerol_C6H14O8P + H_H + tetradecenoate n C141 in the cytosol. lysophospholipase (EC 3.1.1.5), encoded by (PF07_0005) or (PF07_0040) or (PF10_0379) or (PF14_0017) or (PF14_0737) or (PF14_0738).
- H2O_H2O + Phosphatidylglycerol dihexadecanoyl n C160 -> 1 Acyl sn glycero 3 phosphoglycerol n C160 + H_H + Hexadecanoate n C160 in the cytosol. phospholipase_A2 (EC 3.1.1.4), encoded by PFB0410c.
- 1 Acyl sn glycero 3 phosphoglycerol n C160 + H2O_H2O -> Glycerophosphoglycerol_C6H14O8P + H_H + Hexadecanoate n C160 in the cytosol. lysophospholipase (EC 3.1.1.5), encoded by (PF07_0005) or (PF07_0040) or (PF10_0379) or (PF14_0017) or (PF14_0737) or (PF14_0738).
- H2O_H2O + Phosphatidylglycerol dihexadec 9 enoyl n C161 -> 1 Acyl sn glycero 3 phosphoglycerol n C161 + H_H + Hexadecenoate n C161 in the cytosol. phospholipase_A2 (EC 3.1.1.4), encoded by PFB0410c.
- 1 Acyl sn glycero 3 phosphoglycerol n C161 + H2O_H2O -> Glycerophosphoglycerol_C6H14O8P + H_H + Hexadecenoate n C161 in the cytosol. lysophospholipase (EC 3.1.1.5), encoded by (PF07_0005) or (PF07_0040) or (PF10_0379) or (PF14_0017) or (PF14_0737) or (PF14_0738).
- H2O_H2O + Phosphatidylglycerol dioctadecanoyl n C180 -> 1 Acyl sn glycero 3 phosphoglycerol n C180 + H_H + octadecanoate n C180 in the cytosol. phospholipase_A2 (EC 3.1.1.4), encoded by PFB0410c.
- 1 Acyl sn glycero 3 phosphoglycerol n C180 + H2O_H2O -> Glycerophosphoglycerol_C6H14O8P + H_H + octadecanoate n C180 in the cytosol. lysophospholipase (EC 3.1.1.5), encoded by (PF07_0005) or (PF07_0040) or (PF10_0379) or (PF14_0017) or (PF14_0737) or (PF14_0738).
- H2O_H2O + Phosphatidylglycerol dioctadec 11 enoyl n C181 -> 1 Acyl sn glycero 3 phosphoglycerol n C181 + H_H + octadecenoate n C181 in the cytosol. phospholipase_A2 (EC 3.1.1.4), encoded by PFB0410c.
- 1 Acyl sn glycero 3 phosphoglycerol n C181 + H2O_H2O -> Glycerophosphoglycerol_C6H14O8P + H_H + octadecenoate n C181 in the cytosol. lysophospholipase (EC 3.1.1.5), encoded by (PF07_0005) or (PF07_0040) or (PF10_0379) or (PF14_0017) or (PF14_0737) or (PF14_0738).
- 2 Acyl sn glycero 3 phosphoethanolamine n C120 + Phosphatidylglycerol didodecanoyl n C120 -> acyl phosphatidylglycerol n C120 + sn Glycero 3 phosphoethanolamine in the cytosol. lysophospholipase (EC 3.1.1.5), encoded by (PF07_0005) or (PF07_0040) or (PF10_0379) or (PF14_0017) or (PF14_0737) or (PF14_0738).
- 2 Acyl sn glycero 3 phosphoethanolamine n C140 + Phosphatidylglycerol ditetradecanoyl n C140 -> acyl phosphatidylglycerol n C140 + sn Glycero 3 phosphoethanolamine in the cytosol. lysophospholipase (EC 3.1.1.5), encoded by (PF07_0005) or (PF07_0040) or (PF10_0379) or (PF14_0017) or (PF14_0737) or (PF14_0738).
- 2 Acyl sn glycero 3 phosphoethanolamine n C141 + Phosphatidylglycerol ditetradec 7 enoyl n C141 -> acyl phosphatidylglycerol n C141 + sn Glycero 3 phosphoethanolamine in the cytosol. lysophospholipase (EC 3.1.1.5), encoded by (PF07_0005) or (PF07_0040) or (PF10_0379) or (PF14_0017) or (PF14_0737) or (PF14_0738).
- 2 Acyl sn glycero 3 phosphoethanolamine n C160 + Phosphatidylglycerol dihexadecanoyl n C160 -> acyl phosphatidylglycerol n C160 + sn Glycero 3 phosphoethanolamine in the cytosol. lysophospholipase (EC 3.1.1.5), encoded by (PF07_0005) or (PF07_0040) or (PF10_0379) or (PF14_0017) or (PF14_0737) or (PF14_0738).
- 2 Acyl sn glycero 3 phosphoethanolamine n C161 + Phosphatidylglycerol dihexadec 9 enoyl n C161 -> acyl phosphatidylglycerol n C161 + sn Glycero 3 phosphoethanolamine in the cytosol. lysophospholipase (EC 3.1.1.5), encoded by (PF07_0005) or (PF07_0040) or (PF10_0379) or (PF14_0017) or (PF14_0737) or (PF14_0738).
- 2 Acyl sn glycero 3 phosphoethanolamine n C180 + Phosphatidylglycerol dioctadecanoyl n C180 -> acyl phosphatidylglycerol n C180 + sn Glycero 3 phosphoethanolamine in the cytosol. lysophospholipase (EC 3.1.1.5), encoded by (PF07_0005) or (PF07_0040) or (PF10_0379) or (PF14_0017) or (PF14_0737) or (PF14_0738).
- 2 Acyl sn glycero 3 phosphoethanolamine n C181 + Phosphatidylglycerol dioctadec 11 enoyl n C181 -> acyl phosphatidylglycerol n C181 + sn Glycero 3 phosphoethanolamine in the cytosol. lysophospholipase (EC 3.1.1.5), encoded by (PF07_0005) or (PF07_0040) or (PF10_0379) or (PF14_0017) or (PF14_0737) or (PF14_0738).
- 2 Acyl sn glycero 3 phosphoglycerol n C120 + Phosphatidylglycerol didodecanoyl n C120 -> acyl phosphatidylglycerol n C120 + Glycerophosphoglycerol_C6H14O8P in the cytosol. lysophospholipase (EC 3.1.1.5), encoded by (PF07_0005) or (PF07_0040) or (PF10_0379) or (PF14_0017) or (PF14_0737) or (PF14_0738).
- 2 Acyl sn glycero 3 phosphoglycerol n C140 + Phosphatidylglycerol ditetradecanoyl n C140 -> acyl phosphatidylglycerol n C140 + Glycerophosphoglycerol_C6H14O8P in the cytosol. lysophospholipase (EC 3.1.1.5), encoded by (PF07_0005) or (PF07_0040) or (PF10_0379) or (PF14_0017) or (PF14_0737) or (PF14_0738).
- 2 Acyl sn glycero 3 phosphoglycerol n C141 + Phosphatidylglycerol ditetradec 7 enoyl n C141 -> acyl phosphatidylglycerol n C141 + Glycerophosphoglycerol_C6H14O8P in the cytosol. lysophospholipase (EC 3.1.1.5), encoded by (PF07_0005) or (PF07_0040) or (PF10_0379) or (PF14_0017) or (PF14_0737) or (PF14_0738).
- 2 Acyl sn glycero 3 phosphoglycerol n C160 + Phosphatidylglycerol dihexadecanoyl n C160 -> acyl phosphatidylglycerol n C160 + Glycerophosphoglycerol_C6H14O8P in the cytosol. lysophospholipase (EC 3.1.1.5), encoded by (PF07_0005) or (PF07_0040) or (PF10_0379) or (PF14_0017) or (PF14_0737) or (PF14_0738).
- 2 Acyl sn glycero 3 phosphoglycerol n C161 + Phosphatidylglycerol dihexadec 9 enoyl n C161 -> acyl phosphatidylglycerol n C161 + Glycerophosphoglycerol_C6H14O8P in the cytosol. lysophospholipase (EC 3.1.1.5), encoded by (PF07_0005) or (PF07_0040) or (PF10_0379) or (PF14_0017) or (PF14_0737) or (PF14_0738).
- 2 Acyl sn glycero 3 phosphoglycerol n C180 + Phosphatidylglycerol dioctadecanoyl n C180 -> acyl phosphatidylglycerol n C180 + Glycerophosphoglycerol_C6H14O8P in the cytosol. lysophospholipase (EC 3.1.1.5), encoded by (PF07_0005) or (PF07_0040) or (PF10_0379) or (PF14_0017) or (PF14_0737) or (PF14_0738).